Rabgap1l: innate immunity interactions
Curated in InnateDB. Organism: Mus musculus.

Stat4 interacts with Rabgap1l (transcriptional regulation; Rabgap1l dna). chromatin immunoprecipitation array, CD4-positive helper T cell, PMID 19710469